Complex: glycosylphosphatidylinositol-N-acetylglucosaminyltransferase (GPI-GnT) complex
Organism: Saccharomyces cerevisiae S288C
Source: CYC2008 curated catalogue

Subunits:
- ERI1
- GPI1
- GPI15
- GPI19
- GPI2
- SPT14

Method: Affinity Capture-Western
References: PMID 16278447